RANBP2 (RAN binding protein 2)
Signalling relations curated in SPIKE. Organism: Homo sapiens.

- Member of: SUMO ligases (family); SUMO E3 ligases (family); Nuclear Pore Complex (NPC) (complex)
- Upstream: PRKN inhibits (-) RANBP2 by ubiquitination [Morris 2010, PMID 20418918]
- Upstream: ATM regulates (effect not stated) RANBP2 by phosphorylation [Olsen 2010, PMID 20068231]
- Upstream: PRKDC regulates (effect not stated) RANBP2 by phosphorylation [Olsen 2010, PMID 20068231]
- Upstream: AADAT regulates (effect not stated) RANBP2 by phosphorylation [Olsen 2010, PMID 20068231]
- Downstream: RANBP2 activates (+) TCF7L2 by sumoylation [Shitashige 2008, PMID 18439914] [Yamamoto 2003, PMID 12727872]
- Downstream: RANBP2 activates (+) the regulation of RANGAP1 by UBE2I by sumoylation, acting on RANGAP1 [Rytinki 2009, PMID 19526197]
- Interacts with: ENOPH1 [PMID 15582666]; PRKN (Y2H) [PMID 17145710]; LRPAP1 (Y2H) [PMID 20936779]; IFT140 (Y2H) [PMID 20936779]; TAF1 (Y2H) [PMID 20936779]; AKAP13 (Y2H) [PMID 20936779]; APC (Y2H) [PMID 20936779]; UBE2I (IP) [PMID 16713569, 17353931]; ARID4B (Y2H) [PMID 20936779]; FHOD1 (Y2H) [PMID 20936779]